Relations of Homo sapiens LAT in Comparative Toxicogenomics Database, through Pathway Commons
This database curates links between chemicals and genes. Its gene-to-gene pairs are inferred by rule, often only because both genes are linked to the same chemical, so the cited papers may not show a direct effect.

LAT controls expression of PTGS2 [PMID 12493747].
LAT has its expression controlled by INS [PMID 28628672].
LAT is affected by 3-isobutyl-1-methyl-7H-xanthine [PMID 28628672]; 4-hydroxynon-2-enal [PMID 12419474]; Arsenic Trioxide [PMID 15761015]; Citalopram [PMID 30592962]; Citalopram analog [PMID 30592962]; N(alpha)-methyl-L-tryptophan [PMID 31054353]; Resveratrol [PMID 23557933]; beauvericin [PMID 29203277]; benzo[a]pyrene [PMID 27901495]; bisphenol F [PMID 28628672]; cisplatin [PMID 27392435, 27594783]; copper(II) oxide [PMID 22077320]; copper(II) sulfate [PMID 19549813]; crocidolite asbestos [PMID 17331233]; dexamethasone [PMID 28628672]; indometacin [PMID 28628672]; leflunomide [PMID 28988120]; nickel atom [PMID 24768652]; perfluorohexanesulfonic acid [PMID 25812627]; perfluorononanoic acid [PMID 25812627]; perfluorooctane-1-sulfonic acid [PMID 25812627]; perfluorooctanoic acid [PMID 25812627]; silicon dioxide [PMID 25895662]; temozolomide [PMID 31758290]; testosterone [PMID 33359661].
LAT is affected by valproic acid [PMID 29154799].